A mathematical model


Rules and equations
- (variable not named in the file) = (i_dc - gna * minf(V) * (V - Vna) - gk * w * (V - VK) - gl * (V - Vl)) / c
- (variable not named in the file) = phi_w * (winf(V) - w) / tauw(V)
- (variable not named in the file) = 0.5 * (1 + tanh((V - beta_m) / gamma_m))
- (variable not named in the file) = 0.5 * (1 + tanh((V - beta_w) / gamma_w))
- (variable not named in the file) = 1 / cosh((V - beta_w) / (2 * gamma_w))

Functions
- max(x, y) = {x if x > y; otherwise y}
- min(x, y) = {x if x < y; otherwise y}
- heav(x) = {0 if x < 0; 1 if x > 0}

Parameters
c = 2; i_dc = 0; V = -70; w = 2.5e-05; beta_m = -1.2; gamma_m = 18; gna = 20; vna = 50; beta_w = -10; gamma_w = 10; gk = 20; vk = -100
phi_w = 0.15; gl = 2; vl = -70

This is 2d-ML.ode (SBML model, repository matthiaskoenig/sbmlutils).



XPP model
This model was converted from XPP ode format to SBML using sbmlutils-0.1.5a6.
# Modified Morris-Lecar model # modified from ml_salka.ode
dV/dt = (i_dc-gna*minf(V)*(V-Vna)-gk*w*(V-VK)-gl*(V-Vl))/c dw/dt = phi_w*(winf(V)-w)/tauw(V) param c=2
# HERE IS EVERYTHING YOU NEED TO KNOW ABOUT THE STIMULuS
# DC OFFSET # this is controlled by i_dc param i_dc=0
## noise not included here. ## To add it, uncomment lines below by removing one "#" per line, and add "i_noise" to line 3 (dv/dt=...) above ## NOISE ## This is modeled as an Ornstein-Uhlenbeck process, gives new noise on each trial ## Here is the Wiener variable #wiener nz ## With scale=0 you get no noise ## effects of changing dt are automatically controlled for in XPP ## However, variance of i_noise also depends on tau_inoise (variance = sigma^2*tau/2) ## Therefore, if you want to keep the same variance, you must manually change sigma_inoise if you change tau_inoise #di_noise/dt=-1/tau_inoise*(i_noise-i_avg)+sigma*nz #param sigma=0, tau_inoise=5, i_avg=0
## frozen noise can be repeated on multiple trials by saving i_noise to a .tab file and playing it back ## see xpp documentation about tables
# HERE IS EVERYTHING YOU NEED TO KNOW ABOUT INTRINSIC CURRENTS # Initial conditions V(0)=-70 w(0)=0.000025 #z(0)=0 # if you want to make sure initial conditions are at steady state # run trial with no stim, then select "initial conditions/last" from main menu... this will start you at the conditions at the end of your previous trial
# FAST INWARD CURRENT (INa or activation variable) # This is assumed to activate instantaneously with changes in voltage # voltage-dependent activation curve is described by m minf(V)=.5*(1+tanh((V-beta_m)/gamma_m)) # maximal conductance and reversal potential param beta_m=-1.2, gamma_m=18 param gna=20, vna=50
# DELAYED RECTIFIER CURRENT (IKdr or recovery variable) # this current activates more slowly than INa, but is still faster than Isub or Iadapt (not included here) # In this code, activation of IKdr is controlled by w (equivalent to y in 3D model) winf(V)=.5*(1+tanh((V-beta_w)/gamma_w)) tauw(V)=1/cosh((V-beta_w)/(2*gamma_w)) # in the 2D model, varying beta_w shifts the w activation curve (w=y here) and can convert the neuron between class 1, 2, and 3 param beta_w=-10, gamma_w=10 # maximal conductance and reversal potential param gk=20, vk=-100, phi_w=0.15
# LEAK CURRENT (Il) # just a passive leak conductance param gl=2, vl=-70
## ISub is not included in 2D model ## SLOW SUBTHRESHOLD INWARD OR OUTWARD CURRENT (Isub) #zinf(V)=.5*(1+tanh((V-beta_z)/gamma_z)) #tauz(V)=1/cosh((V-beta_z)/(2*gamma_z)) #param beta_z=-21, gamma_z=15 ## parameters below are for outward current #param gsub=7, Vsub=-100, phi_z=0.15 ## for inward current, change to gsub=3, Vsub=50, phi_z=0.5 ## these parameters for Isub correspond to those used in Figure 4 of the paper
# slow adaptation is not included in this 3D model.
# following parameters control duration of simulation and axes of default plot @ total=100000,dt=.1,xlo=-100,xhi=60,ylo=-.125,yhi=.6,xp=v,yp=w @ meth=euler @ MAXSTOR=1000000
done
This file has been produced by sbmlutils.
Copyright © 2017 Matthias Koenig
Redistribution and use of any part of this model, with or without modification, are permitted provided that the following conditions are met:
Redistributions of this SBML file must retain the above copyright notice, this list of conditions and the following disclaimer.
Redistributions in a different form must reproduce the above copyright notice, this list of conditions and the following disclaimer in the documentation and/or other materials provided with the distribution.